# OTUB1 (OTU deubiquitinase, ubiquitin aldehyde binding 1)

Organism: Homo sapiens
Source: PhosphoSitePlus regulatory sites

Modified sites with a known effect (5):
- S16 phosphorylation: QKQEPLGsDSEGVNC | function: ubiquitination; intracellular localization | process: DNA repair, induced; carcinogenesis, inhibited; apoptosis, induced; transcription, induced | note: nuclear localization, S16A mutant cytoplasmic localzation and impaired  foci formation after IR; induces p53 deubiquitination and stabilization | PMID 25872870; 34785775
- S18 phosphorylation: QEPLGSDsEGVNCLA | function: molecular association, regulation | protein binding: YpkA (induced) | note: regulates bacterial uptake | PMID 20553488
- Y26 phosphorylation: EGVNCLAyDEAIMAQ | function: molecular association, regulation; enzymatic activity, induced | process: carcinogenesis, induced; cell growth, induced; apoptosis, inhibited | protein binding: UBE2D1 (induced); Raptor (induced); YpkA (induced); UBE2W (effect not reported); UBE2N (induced) | PMID 20553488; 35927303; 37330581
- K71 ubiquitylation: DDNIYQQkIKDLHKK | domain Peptidase_C65 | function: enzymatic activity, induced | note: K71R mutant failed to deubiquitinate MAF | PMID 32842143
- K122 monomethylation: KAVSAKSkEDLVSQG | function: molecular association, regulation | protein binding: UBE2N (disrupted) | note: methylation of OTUB1 relieves the suppressive role of OTUB1 on ferroptosis | PMID 36822329

Protein type: DEUBIQUITINASE; EC 3.4.19.12; Protease; Ubiquitin conjugating system; Ubiquitin-specific protease
UniProt: Q96FW1
